EC 2.4.1.355: poly(ribitol-phosphate) beta-N-acetylglucosaminyltransferase (BRENDA)
Reaction: n UDP-N-acetyl-alpha-D-glucosamine + = n UDP +
Synonyms: SAV0258, TarS
MetaCyc pathways: poly(ribitol phosphate) wall teichoic acid biosynthesis II (S. aureus)

Protein:
- Staphylococcus aureus, Staphylococcus aureus Copenhagen [Nathesnon 1963]
- tarS (A0A0H3JPC6); Staphylococcus aureus, Staphylococcus aureus ATCC 700699 [Brown 2012]

Natural substrates and products:
- enzyme catalyzes addition of N-acetylglucosamine in both alpha- and beta-position; Staphylococcus aureus, Staphylococcus aureus Copenhagen [Nathesnon 1963]
- UDP-N-acetyl-D-glucosamine + polyribitol phosphate -> UDP + N-acetyl-beta-D-glucosaminyl-polyribitol phosphate; Staphylococcus aureus, Staphylococcus aureus Copenhagen [Nathesnon 1963]

Substrates and products:
- enzyme catalyzes addition of N-acetylglucosamine in both alpha- and beta-position. No substrate: teichoic acid, D-ribitiol 5-phosphate, CDP-ribitol; Staphylococcus aureus, Staphylococcus aureus Copenhagen [Nathesnon 1963]
- UDP-N-acetyl-D-glucosamine + D-alanyl-N-acetyl-alpha-D-glucosaminylpolyribitol phosphate -> N-acetyl-beta-D-glucosaminyl-D-alanyl-N-acetyl-alpha-D-glucosaminylpolyribitol phosphate + UDP (50% of the activity with polyribitol phosphate); Staphylococcus aureus, Staphylococcus aureus Copenhagen [Nathesnon 1963]

Metals and ions:
- Mg2+ (required); Staphylococcus aureus [Nathesnon 1963]

Function:
- physiological function methicillin-resistant Staphylococcus aureus is sensitized to beta-lactams upon tarS deletion. Strains lacking tarS have no growth or cell division defects Staphylococcus aureus; Staphylococcus aureus [Brown 2012]

pH optimum:
- 8.1 (assay at); Staphylococcus aureus [Nathesnon 1963]

Application:
- medicine methicillin-resistant Staphylococcus aureus is sensitized to beta-lactams upon tarS deletion. Strains lacking tarS have no growth or cell division defects Staphylococcus aureus; Staphylococcus aureus [Brown 2012]

References:
[Nathesnon 1963] Nathesnon, S.; Strominger, J. Enzymatic synthesis of N-acetylglucosaminylribitol linkages in teichoic acid from Staphylococcus aureus, strain Copenhagen (1963), J. Biol. Chem., 238, 3161-3169 .
[Brown 2012] Brown, S.; Xia, G.; Luhachack, L.; Campbell, J.; Meredith, T.; Chen, C.; Winstel, V.; Gekeler, C.; Irazoqui, J.; Peschel, A.; Walker, S. Methicillin resistance in Staphylococcus aureus requires glycosylated wall teichoic acids (2012), Proc. Natl. Acad. Sci. USA, 109, 18909-18914 .